Ribosomal Protein Mutations Induce Autophagy through S6 Kinase Inhibition of the Insulin Pathway
Ribosomal Protein Mutations Induce Autophagy through S6 Kinase Inhibition of the Insulin Pathway. Harry F. Heijnen, et al. PLoS Genet. 2014 May;10(5):e1004371. PMC4038485, F8

In normal cells, insulin signals through the insulin receptor substrate (IRS) to the PI3-kinase/AKT pathway in a manner that inhibits autophagy and increases the expression of glucose transporters on the cell membrane. In cells with RP loss, an increase of ROS stabilizes p53 and induces phosphorylation of S6 kinase. This hyper-phosphorylation of S6 kinase results in degradation of IRS and a decrease of insulin signaling to PI3-kinase and AKT. This loss of AKT activation in turn releases the inhibition of autophagy and reduces glycolysis.
